MNXR178134: CPXR-RXN.c

Reaction: CPLX0-7748 (MNXM507160) + CPXA-MONOMER (MNXM507195) = CPXR-MONOMER (MNXM507196) + PHOSPHO-CPXA (MNXM680521)
Not balanced or not checked.

The same reaction in each source database:
- ModelSEED rxn27768 (CPXR-RXN.c): CPXR-MONOMER + PHOSPHO-CPXA = CPLX0-7748 + CPXA-MONOMER
